Reaction: a Delta(5),Delta(7)-sterol + 2 an oxidized b-type cytochrome + 2 H2O = a Delta(7)-sterol + 2 a reduced b-type cytochrome + O2
Not balanced or not checked.
Compounds:
- a Delta(5),Delta(7)-sterol (MNXM148786; chebi:138131), C19H27O*, charge 0, SMILES [*]C1CCC2C3=CC=C4CC(O)CCC4(C)C3CCC12C
- an oxidized b-type cytochrome (MNXM726594; metacycM:Cytochromes-B-Oxidized), C34H30FeN4O4*, charge -1, SMILES [*][Fe-]123N4C5=CC6=[N+]1C(=CC1=C(C=C)C(C)=C(C=C7C(C)=C(CCC(=O)[O-])C(=[N+]72)C=C4C(CCC(=O)[O-])=C5C)N13)C(C)=C6C=C
- H2O (WATER; mnx:WATER), H2O, charge 0, SMILES [H]O[H]
- a Delta(7)-sterol (MNXM148787; chebi:138130), C19H29O*, charge 0, SMILES [*]C1CCC2C3=CCC4CC(O)CCC4(C)C3CCC12C
- a reduced b-type cytochrome (MNXM726611; metacycM:Cytochromes-B-Reduced), C34H30FeN4O4*, charge -2, SMILES [*][Fe-2]123N4C5=CC6=[N+]1C(=CC1=C(C=C)C(C)=C(C=C7C(C)=C(CCC(=O)[O-])C(=[N+]72)C=C4C(CCC(=O)[O-])=C5C)N13)C(C)=C6C=C
- O2 (MNXM735438; chebi:15379), O2, charge 0, SMILES O=O

The same reaction in each source database:
- MetaCyc: a Delta7-sterol + dioxygen + 2 a ferrocytochrome b5 + 2 H+ = a Delta5,7-sterol + 2 H2O + 2 a ferricytochrome b5

Names: Delta(7)-sterol 5(6)-desaturase
EC numbers: 1.14.19.20 (Delta(7)-sterol 5(6)-desaturase)
Source identifiers: MetaCyc RXN-16378
MetaNetX MNXR120042
